enavogliflozin
Type: synthetic organic, approved drug

Targets:
1. Sodium/glucose cotransporter 1 [SLC5A1] (inhibitor, inhibition; pIC50 6.3; human; PMID 32183468)
2. Sodium/glucose cotransporter 2 [SLC5A2] (inhibitor, inhibition; pIC50 9.1; human; PMID 32183468)